MNXR99543: Fe-enterobactin reduction (Fe(III)-unloading)

Reaction: FADH2 (MNXM1105762) + 10 H(+) (MNXM1) + 2 Fe-enterobactin (MNXM730707) = FAD (MNXM1364149) + 2 Fe(2+) (MNXM1370983) + 2 enterobactin (MNXM883)
Mass and charge balanced.

The same reaction in each source database:
- BiGG FEENTERR1 (Fe-enterobactin reduction (Fe(III)-unloading)): 2 Enterochelin + Flavin adenine dinucleotide oxidized + 2 Fe2+ mitochondria + 2 H+ = Flavin adenine dinucleotide reduced + 2 Fe-enterobactin
